Ramoplanin A2
KEGG compound C12008

## Properties
Formula: C119H154ClN21O40
Exact mass: 2552.0350
Mol weight: 2554.06

## Pathways
Two-component system (map02020)

## Cross-references
CAS: 81988-88-7
PubChem: 14167
ChEBI: 29670
J-GLOBAL: J369.929C
